Possible Homo sapiens genes, matched automatically to the figure's text: PPARGC1A, PPARG, ATF4, CAD, MTHFD2, EEF2K, PDCD4, EIF4B, RPS6, BCL2, MCL1, EEF2, EIF4E, ATF2, SIRT4, PC, ASNS, PHGDH, GLUD1, GLS, HIF1A, STAT3, MYC, YY1

Caption: Schematic representation of effectors downstream of MTORC1. MTORC1 controls various metabolic processes via transcriptional and/or translational regulation. MTORC1 stimulates nucleotide synthesis (via ATF4), pentose phosphate pathway and lipid biosynthesis (via SREBP1), adipogenesis (via PPARG), glutamine metabolism (via ATF2 and MYC) and mitochondrial biogenesis (via PPARGC1A and YY1). The MTORC1/RPS6KB axis stimulates SREBP1 and CAD, which are essential for lipid and nucleotide biosynthesis, respectively. MTORC1 also stimulates lipid synthesis by controlling the nuclear localization of LPIN1, a negative regulator of SREBP1. In addition, MTORC1 phosphorylates LPIN1, facilitating its role as a coactivator for PPARG during adipogenesis. To date, the best characterized mediators of the effects of MTOR on protein synthesis are EIF4EBPs and RPS6KBs. MTOR stimulates the EIF4F complex assembly (comprised of EIF4E, EIF4G and EIF4A), by inactivating EIF4EBPs. In turn, RPS6KBs phosphorylate components of the translational machinery (PDCD4, RPS6, EIF4B and EEF2K). In respect to cancer energetics, the MTORC1/EIF4EBP/EIF4F axis regulates translation of mRNAs encoding mitochondrial factors (e.g. TFAM, ATP5O), central metabolic regulators (MYC and HIF1A) and enzymes involved in NEAA synthesis (PHGDH, PSAT1, PC and ASNS). The effects of EIF4A inhibitors and SBI-756 on MTOR-dependent translational and metabolic programs in explained within the text. ATF4, activating transcription factor 4; SREBP1, sterol regulatory element-binding transcription factor 1; PPARG, peroxisome proliferator-activated receptor gamma; ATF2, activating transcription factor 2; PPARGC1A, peroxisome proliferator-activated receptor gamma coactivator 1-alpha; YY1, Yin-Yang 1; RPS6KB, ribosomal protein S6 kinase; CAD, carbamoyl-phosphate synthetase 2, aspartate transcarbamylase, and dihydroorotase; LPIN1, lipin 1; EIF4EBP, eukaryotic initiation factor 4E-binding protein; EIF, eukaryotic initiation factor; PDCD4, programmed cell death 4; RPS6, ribosomal protein S6; EEF2K, eukaryotic elongation factor 2 kinase; TFAM, transcription factor A, mitochondrial; ATP5O, ATP synthase subunit O; HIF1A, hypoxia-inducible factor 1A; PRPS2, phosphoribosyl pyrophosphate synthetase 2; PHDH, phosphoglycerate dehydrogenase; PSAT1, phosphoserine aminotransferase1; PC, pyruvate carboxylase; ASNS, asparagine synthetase.
Paper: Oncogenic kinases and perturbations in protein synthesis machinery and energetics in neoplasia. Oro Uchenunu, et al. J Mol Endocrinol. 2019 Feb;62(2):R83-R103. PMC6347283, F2
Pathway figure: Effectors downstream of MTORC1
